EC 7.1.1.8: quinol-cytochrome-c reductase (BRENDA) (part 5 of 11)

Inhibitors (-) (continued):
- Myxothiazol; Bos taurus, Cereibacter sphaeroides, Saccharomyces cerevisiae, Spinacia oleracea, Helianthus tuberosus, Paracoccus denitrificans, Homo sapiens, Rhodospirillum rubrum, Roseobacter denitrificans [Hauska 1983, Glaser 1984, Eposti 1985, Yang 1986, Brasseur 1988, Takamiya 1988, Kriauciunas 1989, Trumpower 1990, Bruel 1995, Bouzidi 1996, Matsuno-Yagi 1997, Trumpower 2002, Crofts 2004, Covian 2006, Forquer 2006, Candela 2001, Schwarze 2000, Xia 2013]
- Myxothiazol (inhibitory analogue of ubiquinol act anti-cooperatively on the enzyme, inhibitor blocks the enzymes center P with a stoichiometry of 0.5 per enzyme molecule); Saccharomyces cerevisiae [Gutierrez-Cirlos 2002]
- Myxothiazol (inhibits ubiquinone reduction at the Qz site of the enzyme); Rhodopseudomonas palustris [Takamiya 1988]
- myxothiazole; Saccharomyces cerevisiae [Palsdottir 2003]
- N,N'-dicyclohexylcarbodiimide; Bos taurus [Nalecz 1986]
- N-(3-chloro-4-hydroxyphenyl)biphenyl-4-sulfonamide; Homo sapiens [Jung 2014]
- N-(3-fluoro-4-hydroxyphenyl)biphenyl-4-sulfonamide; Homo sapiens [Jung 2014]
- N-(4-hydroxynaphthalen-1-yl)biphenyl-4-sulfonamide; Homo sapiens [Jung 2014]
- N-(4-hydroxyphenyl)-4-methylbenzenesulfonamide; Homo sapiens [Jung 2014]
- N-(4-hydroxyphenyl)biphenyl-4-sulfonamide; Homo sapiens [Jung 2014]
- N-(4-hydroxyphenyl)naphthalene-2-sulfonamide; Homo sapiens [Jung 2014]
- N-(4-hydroxyphenyl)quinoline-8-sulfonamide; Homo sapiens [Jung 2014]
- N-(5-hydroxynaphthalen-1-yl)biphenyl-4-sulfonamide; Homo sapiens [Jung 2014]
- N-(7-hydroxynaphthalen-1-yl)biphenyl-4-sulfonamide; Homo sapiens [Jung 2014]
- N-(8-hydroxyquinolin-5-yl)biphenyl-4-sulfonamide; Homo sapiens [Jung 2014]
- n-2-heptyl-1-hydroxyquinoline N-oxide; Helianthus tuberosus [Eposti 1985]
- n-alkyl-6-hydroxy-4,7-dioxobenzothiazole (length of side chain 7-15 carbon atoms); Saccharomyces cerevisiae [Palsdottir 2003]
- n-heptyl-4-hydroxyquinoline-N-oxide; Bos taurus [Yu 1985]
- Phospholipase A2; Cereibacter sphaeroides [Yu 1984]
- potassium 4-(biphenyl-4-ylsulfonamido)phenolate; Homo sapiens [Jung 2014]
- Stigmatellin; Bos taurus, Paracoccus denitrificans, Heliobacterium chlorum, Saccharomyces cerevisiae, Cereibacter sphaeroides, Plasmodium berghei [Yang 1986, Trumpower 1990, Schaegger 1995, Matsuno-Yagi 1997, Matsuno-Yagi 2001, Pember 2005, Palsdottir 2003, Xia 2013, Siregar 2015]
- Stigmatellin (binding involves conformational change of Glu295, molecular dynamic simulation, mutants E295G, E295D, and E295Q are resistant to inhibition); Cereibacter sphaeroides [Crofts 2004]
- Stigmatellin (binds to center P sites); Saccharomyces cerevisiae [Covian 2006]
- Stigmatellin (inhibitory analogue of ubiquinol act anti-cooperatively on the enzyme, inhibitor blocks the enzymes center P with a stoichiometry of 0.5 per enzyme molecule); Saccharomyces cerevisiae [Gutierrez-Cirlos 2002]
- Stigmatellin (inhibitory ubiquinol analogue binds to the ubiquinol oxidation site in the bc1 complex, 1 molecule bound per enzyme dimer causes full inhibition, binding is anti-cooperative); Saccharomyces cerevisiae [Trumpower 2002]
- Stigmatellin species-specific binding of the inhibitor, binding structure and mechanism, overview; Paracoccus denitrificans [Kleinschroth 2011]
- terpestacin; Homo sapiens [Jung 2014]
- Triton X-100; Cereibacter sphaeroides [Andrews 1990]
- undecyl-hydroxy-dioxobenzoxythiazole; Bos taurus, Cereibacter sphaeroides, Spinacia oleracea, Paracoccus denitrificans [Yu 1984, Meinhardt 1987]
- undecyl-hydroxy-dioxobenzoxythiazole (UHDBT, efficient universal inhibitor); Bos taurus, Cereibacter sphaeroides, Spinacia oleracea, Trichormus variabilis [Hauska 1983]
- Zn2+ (crystalline chicken bc1 complex specifically binds Zn2+ ions at two identical sites or one per monomer in the dimer. Zinc binding occurs close to the QP site and is likely to be the reason for the inhibitory effect on the activity of bc1 observable during zinc titration. The Zn2+ ion binds to a hydrophilic area between cytochromes b and c1 and is coordinated by GgH212 of cyt c1, GgH268, GgD253, and GgE255 of cyt b, and might interfere with the egress of protons from the QP site to the intermembrane aqueous medium. No Zn2+ is bound at the zinc binding motif of the putative MPP active site of core-1 and core-2 for chicken bc1 after prolonged soaking); Gallus gallus [Xia 2013]
- Zn2+ (local structure of Zn2+ bound stoichiometrically to noncrystallized cyt bc1 complex. Ligands are His121, His267, Lys269, and Asp254); Bos taurus [Giachini 2007]
- Zn2+ (local structure of Zn2+ bound stoichiometrically to noncrystallized cyt bc1 complex. Ligands are His121, His268, Lys270, and Asp253); Gallus gallus [Giachini 2007]
- Zn2+ (local structure of Zn2+ bound stoichiometrically to noncrystallized cyt bc1 complex. Zinc binds five to six N or O atoms); Rhodobacter capsulatus [Giachini 2007]

Ki:
- inhibition kinetics; Saccharomyces cerevisiae [Covian 2006]
- inhibition mechanism and kinetics; Bos taurus [Pember 2005]
- inhibitor binding and inhibition kinetics; Cereibacter sphaeroides [Crofts 2004]
- 0.0000025 mM for Antimycin (pH 7.0, 22°C); Saccharomyces cerevisiae [Gutierrez-Cirlos 2004]
- 0.0000025 mM for methoxyacrylate stilbene (pH 7.0, 22°C); Saccharomyces cerevisiae [Gutierrez-Cirlos 2002]
- 0.0000025-0.000005 mM for methoxyacrylate stilbene; Saccharomyces cerevisiae [Trumpower 2002]
- 0.0000025-0.00005 mM for ilicicolin H (pH 7.0, 22°C); Saccharomyces cerevisiae [Gutierrez-Cirlos 2004]
- 0.00000362 mM for 5-methyl-5-(4-phenoxyphenyl)-3-(phenylamino)-2,4-oxazolidinedione (noncompetitive versus cytochrome c, pH 7.4, 23°C); Sus scrofa [Wang 2011]
- 0.000022 mM for methoxyacrylate stilbene (pH 7.2, 25°C); Bos taurus [Pember 2005]
- 0.00005143 mM for 5-methyl-5-(4-phenoxyphenyl)-3-(phenylamino)-2,4-oxazolidinedione (competitive versus decylubiquinol, pH 7.4, 23°C); Sus scrofa [Wang 2011]
- 0.000195 mM for famoxadone (pH 7.2, 25°C); Bos taurus [Pember 2005]
- 0.000329 mM for 3-[(4-bromophenyl)amino]-5-methyl-5-(6-phenoxypyridin-3-yl)-1,3-oxazolidine-2,4-dione (pH 7.4, 23°C); Sus scrofa [Wang 2011]
- 0.0068 mM for 2,3,4-trimethoxy-5-decyl-6-methyl-phenol (pH 7.4, 25°C); Bos taurus [Zhang 2002]
- 0.0716 mM for 2,3,4-trimethoxy-5-methyl-6-decyl-phenol (pH 7.4, 25°C); Bos taurus [Zhang 2002]

IC50:
- 0.00000944 mM for 3-[(4-bromophenyl)amino]-5-methyl-5-(6-phenoxypyridin-3-yl)-1,3-oxazolidine-2,4-dione (pH 7.4, 23°C); Sus scrofa [Wang 2011]
- 0.000012 mM for ilicicolin H (a Qn site inhibitor, a 5-(4-hydroxyphenyl)-alpha-pyridone with a decalin ring system, wild-type enzyme IC50: 12 nM); Saccharomyces cerevisiae [Ding 2006]
- 0.00001593 mM for 3-[(2,4-diethylphenyl)amino]-5-methyl-5-(6-phenoxypyridin-3-yl)-1,3-oxazolidine-2,4-dione (pH 7.4, 23°C); Sus scrofa [Wang 2011]
- 0.00001879 mM for 3-[(4-chlorophenyl)amino]-5-methyl-5-(6-phenoxypyridin-3-yl)-1,3-oxazolidine-2,4-dione (pH 7.4, 23°C); Sus scrofa [Wang 2011]
- 0.00002376 mM for 5-methyl-3-[(4-methylphenyl)amino]-5-(6-phenoxypyridin-3-yl)-1,3-oxazolidine-2,4-dione (pH 7.4, 23°C); Sus scrofa [Wang 2011]
- 0.00002404 mM for 3-[[5-methyl-2,4-dioxo-5-(6-phenoxypyridin-3-yl)-1,3-oxazolidin-3-yl]amino]benzoic acid (pH 7.4, 23°C); Sus scrofa [Wang 2011]
- 0.00004 mM for antimycin A; Roseobacter denitrificans [Candela 2001]
- 0.00004 mM for Myxothiazol; Roseobacter denitrificans [Candela 2001]
- 0.0000482 mM for 5-methyl-5-(4-phenoxyphenyl)-3-(phenylamino)-2,4-oxazolidinedione (in absence of n-dodecyl-beta-D-maltoside, pH 7.4, 23°C); Sus scrofa [Wang 2011]
- 0.00005792 mM for 3-[(4-methoxyphenyl)amino]-5-methyl-5-(6-phenoxypyridin-3-yl)-1,3-oxazolidine-2,4-dione (pH 7.4, 23°C); Sus scrofa [Wang 2011]
- 0.00005998 mM for 3-[(2-bromo-4-fluorophenyl)amino]-5-methyl-5-(6-phenoxypyridin-3-yl)-1,3-oxazolidine-2,4-dione (pH 7.4, 23°C); Sus scrofa [Wang 2011]
- 0.00006326 mM for 5-methyl-5-(6-phenoxypyridin-3-yl)-3-[[4-(trifluoromethyl)phenyl]amino]-1,3-oxazolidine-2,4-dione (pH 7.4, 23°C); Sus scrofa [Wang 2011]
- 0.000142 mM for 5-methyl-5-(4-phenoxyphenyl)-3-(phenylamino)-2,4-oxazolidinedione (in presence of n-dodecyl-beta-D-maltoside, pH 7.4, 23°C); Sus scrofa [Wang 2011]
- 0.0002752 mM for 4-[[5-methyl-2,4-dioxo-5-(6-phenoxypyridin-3-yl)-1,3-oxazolidin-3-yl]amino]benzonitrile (pH 7.4, 23°C); Sus scrofa [Wang 2011]
- 0.000327 mM for atovaquone (at pH 8.0 and 25°C); Plasmodium berghei [Siregar 2015]
- 0.000337 mM for 3-[(4-bromophenyl)amino]-5-methyl-5-(6-phenoxypyridin-3-yl)-1,3-oxazolidine-2,4-dione (in absence of n-dodecyl-beta-D-maltoside, pH 7.4, 23°C); Sus scrofa [Wang 2011]
- 0.0004347 mM for azoxystrobin (in absence of n-dodecyl-beta-D-maltoside, pH 7.4, 23°C); Sus scrofa [Wang 2011]
- 0.000527 mM for azoxystrobin (in presence of n-dodecyl-beta-D-maltoside, pH 7.4, 23°C); Sus scrofa [Wang 2011]
- 0.001 mM for 3-[(2-bromo-4-fluorophenyl)amino]-5-(6-bromopyridin-3-yl)-5-methyl-1,3-oxazolidine-2,4-dione (above, pH 7.4, 23°C); Sus scrofa [Wang 2011]
- 0.001 mM for 3-[(4-bromophenyl)amino]-5-(6-bromopyridin-3-yl)-5-methyl-1,3-oxazolidine-2,4-dione (above, pH 7.4, 23°C); Sus scrofa [Wang 2011]
- 0.001 mM for 4-[[5-(6-bromopyridin-3-yl)-5-methyl-2,4-dioxo-1,3-oxazolidin-3-yl]amino]benzonitrile (above, pH 7.4, 23°C); Sus scrofa [Wang 2011]
- 0.001 mM for 5-(6-bromopyridin-3-yl)-3-[(2,4-diethylphenyl)amino]-5-methyl-1,3-oxazolidine-2,4-dione (above, pH 7.4, 23°C); Sus scrofa [Wang 2011]
- 0.001 mM for 5-(6-bromopyridin-3-yl)-3-[(2,6-diethylphenyl)amino]-5-methyl-1,3-oxazolidine-2,4-dione (above, pH 7.4, 23°C); Sus scrofa [Wang 2011]
- 0.001 mM for 5-(6-bromopyridin-3-yl)-3-[(4-chlorophenyl)amino]-5-methyl-1,3-oxazolidine-2,4-dione (above, pH 7.4, 23°C); Sus scrofa [Wang 2011]
- 0.001 mM for 5-(6-bromopyridin-3-yl)-3-[(4-methoxyphenyl)amino]-5-methyl-1,3-oxazolidine-2,4-dione (above, pH 7.4, 23°C); Sus scrofa [Wang 2011]
- 0.001 mM for 5-(6-bromopyridin-3-yl)-5-methyl-3-(phenylamino)-1,3-oxazolidine-2,4-dione (above, pH 7.4, 23°C); Sus scrofa [Wang 2011]
- 0.001 mM for 5-(6-bromopyridin-3-yl)-5-methyl-3-[(2-methyl-4-nitrophenyl)amino]-1,3-oxazolidine-2,4-dione (above, pH 7.4, 23°C); Sus scrofa [Wang 2011]
- 0.001 mM for 5-(6-bromopyridin-3-yl)-5-methyl-3-[(4-methylphenyl)amino]-1,3-oxazolidine-2,4-dione (above, pH 7.4, 23°C); Sus scrofa [Wang 2011]
- 0.001 mM for 5-(6-bromopyridin-3-yl)-5-methyl-3-[[4-(trifluoromethyl)phenyl]amino]-1,3-oxazolidine-2,4-dione (above, pH 7.4, 23°C); Sus scrofa [Wang 2011]
- 0.001049 mM for 3-[(4-bromophenyl)amino]-5-methyl-5-(6-phenoxypyridin-3-yl)-1,3-oxazolidine-2,4-dione (in presence of n-dodecyl-beta-D-maltoside, pH 7.4, 23°C); Sus scrofa [Wang 2011]
- 0.001517 mM for 3-[(2,6-diethylphenyl)amino]-5-methyl-5-(6-phenoxypyridin-3-yl)-1,3-oxazolidine-2,4-dione (pH 7.4, 23°C); Sus scrofa [Wang 2011]
- 0.0025 mM for N-(4-hydroxyphenyl)biphenyl-4-sulfonamide (pH and temperature not specified in the publication); Homo sapiens [Jung 2014]
- 0.005 mM for 4-tert-butyl-N-(4-hydroxyphenyl)benzenesulfonamide (pH and temperature not specified in the publication); Homo sapiens [Jung 2014]
- 0.005 mM for 6-((1-hydroxynaphthalen-4-ylamino)dioxysulfone)-2H-naphtho[1,8-bc]thiophen-2-one (pH and temperature not specified in the publication); Homo sapiens [Jung 2014]
- 0.005 mM for potassium 4-(biphenyl-4-ylsulfonamido)phenolate (pH and temperature not specified in the publication); Homo sapiens [Jung 2014]
- 0.005312 mM for 4-[[5-methyl-2,4-dioxo-5-(6-phenoxypyridin-3-yl)-1,3-oxazolidin-3-yl]amino]benzoic acid (pH 7.4, 23°C); Sus scrofa [Wang 2011]
- 0.008 mM for 4-tert-butyl-N-(2-hydroxyphenyl)benzenesulfonamide (pH and temperature not specified in the publication); Homo sapiens [Jung 2014]
- 0.02 mM for 4-ethyl-N-(4-hydroxyphenyl)benzenesulfonamide (IC50 above 0.02 mM, pH and temperature not specified in the publication); Homo sapiens [Jung 2014]
- 0.02 mM for 4-tert-butyl-N-(4-hydroxynaphthalen-1-yl)benzenesulfonamide (pH and temperature not specified in the publication); Homo sapiens [Jung 2014]
- 0.02 mM for 4-tert-butyl-N-(8-hydroxyquinolin-5-yl)benzenesulfonamide (pH and temperature not specified in the publication); Homo sapiens [Jung 2014]
- 0.02 mM for 5-(biphenyl-4-ylsulfonamido)-2-hydroxybenzoic acid (IC50 above 0.02 mM, pH and temperature not specified in the publication); Homo sapiens [Jung 2014]
- 0.02 mM for N-(3-chloro-4-hydroxyphenyl)biphenyl-4-sulfonamide (IC50 above 0.02 mM, pH and temperature not specified in the publication); Homo sapiens [Jung 2014]
- 0.02 mM for N-(3-fluoro-4-hydroxyphenyl)biphenyl-4-sulfonamide (IC50 above 0.02 mM, pH and temperature not specified in the publication); Homo sapiens [Jung 2014]
- 0.02 mM for N-(4-hydroxynaphthalen-1-yl)biphenyl-4-sulfonamide (IC50 above 0.02 mM, pH and temperature not specified in the publication); Homo sapiens [Jung 2014]
- 0.02 mM for N-(4-hydroxyphenyl)-4-methylbenzenesulfonamide (IC50 above 0.02 mM, pH and temperature not specified in the publication); Homo sapiens [Jung 2014]
- 0.02 mM for N-(4-hydroxyphenyl)naphthalene-2-sulfonamide (IC50 above 0.02 mM, pH and temperature not specified in the publication); Homo sapiens [Jung 2014]
- 0.02 mM for N-(4-hydroxyphenyl)quinoline-8-sulfonamide (IC50 above 0.02 mM, pH and temperature not specified in the publication); Homo sapiens [Jung 2014]
- 0.02 mM for N-(5-hydroxynaphthalen-1-yl)biphenyl-4-sulfonamide (IC50 above 0.02 mM, pH and temperature not specified in the publication); Homo sapiens [Jung 2014]
- 0.02 mM for N-(7-hydroxynaphthalen-1-yl)biphenyl-4-sulfonamide (IC50 above 0.02 mM, pH and temperature not specified in the publication); Homo sapiens [Jung 2014]
- 0.02 mM for N-(8-hydroxyquinolin-5-yl)biphenyl-4-sulfonamide (pH and temperature not specified in the publication); Homo sapiens [Jung 2014]
- 0.098 mM for 4-tert-butyl-N-(3-hydroxyphenyl)benzenesulfonamide (pH and temperature not specified in the publication); Homo sapiens [Jung 2014]

KM:
- kinetic modeling; Saccharomyces cerevisiae [Covian 2006]
- kinetics; Saccharomyces cerevisiae, Bos taurus [Hunte 2002, Cape 2005a]
- kinetics of the enzyme complex activity dependent on pH and on the Rieske iron-sulfur protein midpoint potential, thermodynamic profile of the Q cycle; Saccharomyces cerevisiae [Trumpower 2002]
- kinetics, the extent of cyt b reduction in the steady state, measurement of the reduction state of both cyt b hemes during steady state turnover, thermodynamic characterization of ubiquinol-3 and rhodoquinol-3, overview; Saccharomyces cerevisiae [Cape 2005b]
- pre-steady state reduction rate of cytochrome bL in bc1 complex by ubiquinol and effect of oxygen on the kinetics, overview; Cereibacter sphaeroides [Zhou 2012]
- pre-steady-state and steady-state kinetics, kinetic modeling, kinetics of interactions between monomers of the dimeric enzyme complex, pH 7.0 and pH 8.8; Saccharomyces cerevisiae [Covian 2004]
- pre-steady-state kinetics; Saccharomyces cerevisiae [Gutierrez-Cirlos 2002]
- pre-steady-state kinetics of cytochrome b reduction; Saccharomyces cerevisiae [Gutierrez-Cirlos 2004]
- pre-steady-state reduction of cyt b and cyt c1, steady-state kinetics and Arrhenius activation energies of wild-type and mutant enzymes, overview; Saccharomyces cerevisiae [Forquer 2006]
- reaction kinetics of oxidation and electron transfer, complex formation kinetics, pH-dependence; Cereibacter sphaeroides [Crofts 2004]
- steady-state equation for the six-state system model, substrate binding affinities under different conditions, overview; Mammalia [Bazil 2013]
- steady-state kinetics; Bos taurus [Pember 2005]
- 0.001 mM for 2 ferricytochrome c2; Cereibacter sphaeroides [Gabellini 1982]
- 0.001 mM for ubiquinol; Homo sapiens [Bouzidi 1996]
- 0.0015 mM for ubiquinol; Bos taurus [Speck 1984]
- 0.002 mM for ubiquinol-2; Helianthus tuberosus [Eposti 1985]
- 0.004 mM for 2 ferricytochrome c (patient with cytochrome b mutation); Homo sapiens [Bouzidi 1996]
- 0.004 mM for cytochrome c (mammalian cytochrome c); Cereibacter sphaeroides [Gabellini 1982]
- 0.004 mM for ubiquinol-10; Cereibacter sphaeroides [Yu 1984]
- 0.0046 mM for coenzyme Q1H2 (estimated value of KM, descriptive of rotenone-dicumarol-insensitive CoQ1 reduction and CoQ1H2 oxidation on passage through normoxic lungs); Rattus norvegicus [Audi 2008]
- 0.005 mM for rhodoquinol-3 (pH 8.0, 23°C); Saccharomyces cerevisiae [Cape 2005b]
- 0.0054 mM for ubiquinol-2; Saccharomyces cerevisiae [Cavazzoni 1993]
- 0.0055 mM for 2 ferricytochrome c (wild-type protein); Paracoccus denitrificans [Dadak 2008]
- 0.006 mM for horse heart cytochrome c; Rhodopseudomonas palustris [Takamiya 1988]
- 0.006 mM for ubiquinol-10; Bos taurus [Yu 1984]
- 0.0064 mM for ubiquinol-1; Saccharomyces cerevisiae [Cavazzoni 1993]
- 0.00714 mM for 2 ferricytochrome c (mutant with truncated cytochrome c1); Paracoccus denitrificans [Dadak 2008]
- 0.008 mM for QH2 (pH 7.0, 23°C, mutant I269M); Saccharomyces cerevisiae [Kessl 2005]
- 0.009 mM for 2 ferricytochrome c; Homo sapiens [Bouzidi 1996]
- 0.01 mM for cytochrome c (solubilized in presence of 0.1% bovine serum albumin); Bos taurus [Brandt 1997]
- 0.01 mM for decylubiquinol (pH 8.0, 23°C); Saccharomyces cerevisiae [Cape 2005b]
- 0.013 mM for cytochrome c (reconstituted into proteoliposomes); Bos taurus [Brandt 1997]
- 0.013 mM for QH2 (pH 7.0, 23°C, wild-type enzyme and mutant F278I); Saccharomyces cerevisiae [Kessl 2005]
- 0.02 mM for ubiquinol (pH 7.4, 25°C); Bos taurus [Zhang 2002]
- 0.023 mM for cytochrome c2 (MgCl2 20 mM); Rhodopseudomonas palustris [Takamiya 1988]
- 0.025 mM for cytochrome c; Bos taurus [Engel.W.D.; Schaegger 1980]
- 0.025 mM for horse heart cytochrome c (MgCl2 5 mM); Rhodopseudomonas palustris [Takamiya 1988]
- 0.03 mM for cytochrome c2 (MgCl2 5 mM); Rhodopseudomonas palustris [Takamiya 1988]
- 0.038 mM for ubiquinol-10; Bos taurus [Usui 1990]
- 0.072 mM for QH2 (pH 7.2, 25°C); Bos taurus [Pember 2005]
- 0.08 mM for ubiquinol-1; Rhodopseudomonas palustris [Takamiya 1988]
- 12.4 mM for decylubiquinol (pH 8.0, mutant S183T); Saccharomyces cerevisiae [Forquer 2006]
- 4.3 mM for decylubiquinol (pH 8.0, mutant S183A); Saccharomyces cerevisiae [Forquer 2006]
- 4.5 mM for decylubiquinol (pH 8.0, wild-type enzyme); Saccharomyces cerevisiae [Forquer 2006]
- 9.2 mM for decylubiquinol (pH 8.0, mutant Y185F); Saccharomyces cerevisiae [Forquer 2006]

kcat:
- rate of direct heme-to-heme electron transfer from the enzyme complex cytochrome c1 to cytochrome c; Saccharomyces cerevisiae [Hunte 2002]
- 0.133 s-1 for cytochrome c1; Cereibacter sphaeroides [Hauska 1983]
- 0.333 s-1 for 2 ferricytochrome c1; Trichormus variabilis [Hauska 1983, Trumpower 1990]
- 0.333 s-1 for cytochrome c1; Neurospora crassa [Trumpower 1990]
- 0.833 s-1 for 2 ferricytochrome c1; Bacillus sp. (in: Bacteria) [Trumpower 1990]
- 1.07-1.17 s-1 for 2 ferricytochrome c1; Rhodobacter capsulatus [Trumpower 1990]
- 1.25 s-1 for 2 ferricytochrome c1; Rhodospirillum rubrum [Kriauciunas 1989]
- 10 s-1 for QH2 (pH 7.0, 23°C, mutant Y279C); Saccharomyces cerevisiae [Kessl 2005]
- 10.2 s-1 for cytochrome c (reconstituted into proteoliposomes); Bos taurus [Brandt 1997]
- 10.3 s-1 for cytochrome c (solubilized in presence of 0.1% bovine serum albumin); Bos taurus [Brandt 1997]
- 13.3 s-1 for cytochrome c; Bos taurus [Yang 1986]
- 140-160 s-1 for ubiquinol (pH 7.0, 22°C); Saccharomyces cerevisiae [Gutierrez-Cirlos 2004]
- 140-240 s-1 for decylubiquinol (different purified enzyme preparations, in 0.01% Tween 20, 250 mM sucrose); Saccharomyces cerevisiae [Gutierrez-Cirlos 2002]
- 143 s-1 for decylubiquinol (pH 8.0, 23°C); Saccharomyces cerevisiae [Cape 2005b]
- 15 s-1 for QH2 (pH 7.0, 23°C, mutant L282V); Saccharomyces cerevisiae [Kessl 2005]
- 165 s-1 for 2 ferricytochrome c (mutant with truncated cytochrome c1, membrane fraction); Paracoccus denitrificans [Dadak 2008]
- 170 s-1 for 2 ferricytochrome c (wild type, membrane fraction); Paracoccus denitrificans [Dadak 2008]
- 2.13-3 s-1 for cytochrome c1; Cereibacter sphaeroides [Trumpower 1990]
- 20 s-1 for QH2 (pH 7.0, 23°C, mutant Y279S); Saccharomyces cerevisiae [Kessl 2005]
- 220 s-1 for QH2 (pH 7.0, 23°C, wild-type enzyme and mutant F278I); Saccharomyces cerevisiae [Kessl 2005]
- 25 s-1 for cytochrome c; Cereibacter sphaeroides [Yu 1982b]
- 25-35 s-1 for cytochrome c; Cereibacter sphaeroides [Andrews 1990]
- 25-66.7 s-1 for cytochrome c; Bos taurus [Yang 1986]
- 28.3 s-1 for ubihydroquinone; Bos taurus [Brandt 1997]
- 3.33 s-1 for cytochrome c1; Saccharomyces cerevisiae [Hauska 1983]
- 3.67-5.08 s-1 for cytochrome c1; Saccharomyces cerevisiae [Trumpower 1990]
- 3.9 s-1 for 2 ferricytochrome c1; Rhodospirillum rubrum [Trumpower 1990]
- 30 s-1 for QH2 (pH 7.0, 23°C, mutant I269M); Saccharomyces cerevisiae [Kessl 2005]
- 4.17-5 s-1 for 2 horse heart ferricytochrome c1; Cereibacter sphaeroides [Andrews 1990]
- 517 s-1 for 2 ferricytochrome c (mutant with truncated cytochrome c1, purified bc1 complex); Paracoccus denitrificans [Dadak 2008]
- 65 s-1 for decylubiquinol (pH 7.0, wild-type enzyme); Saccharomyces cerevisiae [Ding 2006]
- 66.7 s-1 for 2,3-Dimethoxy-5-methyl-6-(10-bromodecyl)-1,4-benzoquinol; Rhodospirillum rubrum [Kriauciunas 1989]
- 66.7 s-1 for cytochrome c1; Bos taurus [Hauska 1983, Engel 1983]
- 7.83 s-1 for 2 ferricytochrome c; Paracoccus denitrificans [Yang 1986]
- 76 s-1 for rhodoquinol-3 (pH 8.0, 23°C); Saccharomyces cerevisiae [Cape 2005b]
- 8.33-11.7 s-1 for 2 ferricytochrome c1; Paracoccus denitrificans [Trumpower 1990]
- 82 s-1 for cytochrome c (purified enzyme); Saccharomyces cerevisiae [Palsdottir 2003]
- 919 s-1 for 2 ferricytochrome c (wild type, purified bc1 complex); Paracoccus denitrificans [Dadak 2008]

References:
[Hauska 1983] Hauska, G.; Hurt, E.; Gabellini, N.; Lockau, W. Comparative aspects of quinol-cytochrome c/plastocyanin oxidoreductases (1983), Biochim. Biophys. Acta, 726, 97-133.
[Engel.W.D.; Schaegger 1980] Engel.W.D.; Schaegger, H.; von Jagow, G. Ubiquinol-cytochrome c reductase (EC 1.10.2.2). Isolation in triton X-100 by hydroxyapatite and gel chromatography. Structural and functional properties (1980), Biochim. Biophys. Acta, 592, 211-222.
[Gabellini 1982] Gabellini, N.; Bowyer, J.R.; Hurt, E.; Melandri, B.A.; Hauska, G. A cytochrome b/c1 complex with ubiquinol--cytochrome c2 oxidoreductase activity from Rhodopseudomonas sphaeroides GA (1982), Eur. J. Biochem., 126, 105-110.
[Yu 1982b] Yu, L.; Yu, C.A. Isolation and properties of the cytochrome B-C1 complex from Rhodopseudomonas sphaeroides (1982), Biochem. Biophys. Res. Commun., 108, 1285-1292.
[Engel 1983] Engel, W.D.; Schaegger, H.; von Jagow, G. Isolation of complex III from various mitochondria. Comparison of the structural and functional properties of the preparations from beef heart, calf liver and Neurospora crassa (1983), Hoppe-Seyler's Z. Physiol. Chem., 364, 1753-1763.
[Glaser 1984] Glaser, E.G.; Meinhardt, S.W.; Crofts, A.R. Reduction of cytochrome b-561 through the antimycin-sensitive site of the ubiquinol-cytochrome c2 oxidoreductase complex of Rhodopseudomonas sphaeroides (1984), FEBS Lett., 178, 336-342.
[Speck 1984] Speck, S.H.; Margoliash, E. Characterization of the interaction of cytochrome c and mitochondrial ubiquinol-cytochrome c reductase (1984), J. Biol. Chem., 259, 1064-1072.
[Yu 1984] Yu, L.; Mei, Q.C.; Yu, C.A. Characterization of purified cytochrome b-c1 complex from Rhodopseudomonas sphaeroides R-26 (1984), J. Biol. Chem., 259, 5752-5760.
[Eposti 1985] Eposti, M.D.; Flamini, E.; Zannoni, D. Functional characterization and partial purification of the ubiquinol-cytochrome c oxidoreductase from higher plant mitochondria (Helianthus tuberosus) (1985), Plant Physiol., 77, 758-764.
[Yu 1985] Yu, L.; Yang, F.D.; Yu, L.A. Interaction and identification of ubiquinone-binding proteins in ubiquinol-cytochrome c reductase by azido-ubiquinone derivatives (1985), J. Biol. Chem., 260, 963-973.
[Nalecz 1986] Nalecz, M.J.; Casey, R.P.; Azzi, A. Use of N,N-dicyclohexylcarbodiimide to study membrane-bound enzymes (1986), Methods Enzymol., 125, 86-108.
[Yang 1986] Yang, X.; Trumpower, B.L. Purification of a three-subunit ubiquinol-cytochrome c oxidoreductase complex from Paracoccus denitrificans [published erratum appears in J Biol Chem 1986 Nov 25;261(33):15813] (1986), J. Biol. Chem., 261, 12282-12289.
[Meinhardt 1987] Meinhardt, S.W.; Yang, X.; Trumpower, B.L.; Ohnishi, T. Identification of a stable ubisemiquinone and characterization of the effects of ubiquinone oxidation-reduction status on the Rieske iron-sulfur protein in the three-subunit ubiquinol-cytochrome c oxidoreductase complex of Paracoccus denitrificans (1987), J. Biol. Chem., 262, 8702-8706.
[Brasseur 1988] Brasseur, R. Calculation of the three-dimensional structure of Saccharomyces cerevisiae cytochrome b inserted in a lipid matrix (1988), J. Biol. Chem., 263, 12571-12575.
[Takamiya 1988] Takamiya, K.I. Enzymatic properties of ubiquinol:cytochrome c2 oxidoreductase in situ in Rhodopseudomonas palustris membranes (1988), J. Biochem., 103, 755-758.
[Kriauciunas 1989] Kriauciunas, A.; Yu, L.; Yu, C.A.; Wynn, R.M.; Knaff, D.B. The Rhodospirillum rubrum cytochrome bc1 complex: peptide composition, prosthetic group content and quinone binding (1989), Biochim. Biophys. Acta, 976, 70-76.
[Andrews 1990] Andrews, K.M.; Crofts, A.R.; Gennis, R.B. Large-scale purification and characterization of a highly active four-subunit cytochrome bc1 complex from Rhodobacter sphaeroides (1990), Biochemistry, 29, 2645-2651.
[Trumpower 1990] Trumpower, B.L. Cytochrome bc1 complexes of microorganisms (1990), Microbiol. Rev., 54, 101-129.
[Usui 1990] Usui, S.; Yu, L.; Yu, C.A. The small molecular mass ubiquinone-binding protein (QPc-9.5 kDa) in mitochondrial ubiquinol-cytochrome c reductase: isolation, ubiquinone-binding domain, and immunoinhibition (1990), Biochemistry, 29, 4618-4626.
[Cavazzoni 1993] Cavazzoni, M.; Svobodova, J.; De Santis, A.; Fato, R.; Lenaz, G. Steady-state kinetics of ubiquinol-cytochrome c reductase in Saccharomyces cerevisiae mitochondria: effects of fluidity changes obtained by different growth temperatures (1993), Arch. Biochem. Biophys., 303, 246-254.
[Bruel 1995] Bruel, C.; di Rago, J.P.; Slonimski, P.P.; Lemesle-Meunier, D. Role of the evolutionarily conserved cytochrome b tryptophan 142 in the ubiquinol oxidation catalyzed by the bc1 complex in the yeast Saccharomyces cerevisiae (1995), J. Biol. Chem., 270, 22321-22328.
[Schaegger 1995] Schaegger, H.; Brandt, U.; Gencic, S.; von Jagow, G. Ubiquinol-cytochrome-c reductase from human and bovine mitochondria (1995), Methods Enzymol., 260, 82-96.
[Bouzidi 1996] Bouzidi, M.F.; Carrier, H.; Godinot, C. Antimycin resistance and ubiquinol cytochrome c reductase instability associated with a human cytochrome b mutation (1996), Biochim. Biophys. Acta, 1317, 199-209.
[Brandt 1997] Brandt, U.; Okun, J.G. Role of deprotonation events in ubihydroquinone:cytochrome c oxidoreductase from bovine heart and yeast mitochondria (1997), Biochemistry, 36, 11234-11240.
[Matsuno-Yagi 1997] Matsuno-Yagi, A.; Hatefi, Y. Ubiquinol:cytochrome c oxidoreductase. The redox reactions of the bis-heme cytochrome b in unenergized and energized submitochondrial particles (1997), J. Biol. Chem., 272, 16928-16933.
[Matsuno-Yagi 2001] Matsuno-Yagi, A.; Hatefi, Y. Ubiquinol:cytochrome c oxidoreductase (complex III). Effect of inhibitors on cytochrome b reduction in submitochondrial particles and the role of ubiquinone in complex III (2001), J. Biol. Chem., 276, 19006-19011.
[Pember 2005] Pember, S.O.; Fleck, L.C.; Moberg, W.K.; Walker, M.P. Mechanistic differences in inhibition of ubiquinol cytochrome c reductase by the proximal Qo-site inhibitors famoxadone and methoxyacrylate stilbene (2005), Arch. Biochem. Biophys., 435, 280-290.
[Trumpower 2002] Trumpower, B.L. A concerted, alternating sites mechanism of ubiquinol oxidation by the dimeric cytochrome bc1 complex (2002), Biochim. Biophys. Acta, 1555, 166-173.
[Hunte 2002] Hunte, C.; Solmaz, S.; Lange, C. Electron transfer between yeast cytochrome bc1 complex and cytochrome c: a structural analysis (2002), Biochim. Biophys. Acta, 1555, 21-28.
[Zhang 2002] Zhang, L.; Li, Z.; Quinn, B.; Yu, L.; Yu, C.A. Nonoxidizable ubiquinol derivatives that are suitable for the study of the ubiquinol oxidation site in the cytochrome bc1 complex (2002), Biochim. Biophys. Acta, 1556, 226-232.
[Crofts 2004] Crofts, A.R. Proton-coupled electron transfer at the Qo-site of the bc1 complex controls the rate of ubihydroquinone oxidation (2004), Biochim. Biophys. Acta, 1655, 77-92.
[Gutierrez-Cirlos 2002] Gutierrez-Cirlos, E.B.; Trumpower, B.L. Inhibitory analogs of ubiquinol act anti-cooperatively on the yeast cytochrome bc1 complex. Evidence for an alternating, half-of-the-sites mechanism of ubiquinol oxidation (2002), J. Biol. Chem., 277, 1195-1202.
[Palsdottir 2003] Palsdottir, H.; Lojero, C.G.; Trumpower, B.L.; Hunte, C. Structure of the yeast cytochrome bc1 complex with a hydroxyquinone anion Qo site inhibitor bound (2003), J. Biol. Chem., 278, 31303-31311.
[Covian 2004] Covian, R.; Gutierrez-Cirlos, E.B.; Trumpower, B.L. Anti-cooperative oxidation of ubiquinol by the yeast cytochrome bc1 complex (2004), J. Biol. Chem., 279, 15040-15049.
[Gutierrez-Cirlos 2004] Gutierrez-Cirlos, E.B.; Merbitz-Zahradnik, T.; Trumpower, B.L. Inhibition of the yeast cytochrome bc1 complex by ilicicolin H, a novel inhibitor that acts at the Qn site of the bc1 complex (2004), J. Biol. Chem., 279, 8708-8714.
[Cape 2005a] Cape, J.L.; Bowman, M.K.; Kramer, D.M. Reaction intermediates of quinol oxidation in a photoactivatable system that mimics electron transfer in the cytochrome bc1 complex (2005), J. Am. Chem. Soc., 127, 4208-4215.
[Kessl 2005] Kessl, J.J.; Ha, K.H.; Merritt, A.K.; Lange, B.B.; Hill, P.; Meunier, B.; Meshnick, S.R.; Trumpower, B.L. Cytochrome b mutations that modify the ubiquinol-binding pocket of the cytochrome bc1 complex and confer anti-malarial drug resistance in Saccharomyces cerevisiae (2005), J. Biol. Chem., 280, 17142-17148.
[Cape 2005b] Cape, J.L.; Strahan, J.R.; Lenaeus, M.J.; Yuknis, B.A.; Le, T.T.; Shepherd, J.N.; Bowman, M.K.; Kramer, D.M. The respiratory substrate rhodoquinol induces Q-cycle bypass reactions in the yeast cytochrome bc1 complex: mechanistic and physiological implications (2005), J. Biol. Chem., 280, 34654-34660.
[Covian 2006] Covian, R.; Trumpower, B.L. Regulatory interactions between ubiquinol oxidation and ubiquinone reduction sites in the dimeric cytochrome bc1 complex (2006), J. Biol. Chem., 281, 30925-30932.
[Ding 2006] Ding, M.G.; di Rago, J.P.; Trumpower, B.L. Investigating the Qn site of the cytochrome bc1 complex in Saccharomyces cerevisiae with mutants resistant to ilicicolin H, a novel Qn site inhibitor (2006), J. Biol. Chem., 281, 36036-36043.
[Forquer 2006] Forquer, I.; Covian, R.; Bowman, M.K.; Trumpower, B.L.; Kramer, D.M. Similar transition states mediate the Q-cycle and superoxide production by the cytochrome bc1 complex (2006), J. Biol. Chem., 281, 38459-38465.
[Giachini 2007] Giachini, L.; Francia, F.; Veronesi, G.; Lee, D.W.; Daldal, F.; Huang, L.S.; Berry, E.A.; Cocco, T.; Papa, S.; Boscherini, F.; Venturoli, G. X-Ray absorption studies of Zn2+ binding sites in bacterial, avian, and bovine cytochrome bc1 complexes (2007), Biophys. J., 93, 2934-2951.
[Candela 2001] Candela, M.; Zaccherini, E.; Zannoni, D. Respiratory electron transport and light-induced energy transduction in membranes from the aerobic photosynthetic bacterium Roseobacter denitrificans (2001), Arch. Microbiol., 175, 168-177.
[Dadak 2008] Dadak, V.; Holik, M. Electrostatic attraction between cytochrome bc1 and cytochrome c affects kinetics of cytochrome c reduction (2008), Biochemistry (Moscow), 73, 870-880.
[Schwarze 2000] Schwarze, C.; Carluccio, A.V.; Venturoli, G.; Labahn, A. Photo-induced cyclic electron transfer involving cytochrome bc1 complex and reaction center in the obligate aerobic phototroph Roseobacter denitrificans (2000), Eur. J. Biochem., 267, 422-433.
[Audi 2008] Audi, S.H.; Merker, M.P.; Krenz, G.S.; Ahuja, T.; Roerig, D.L.; Bongard, R.D. Coenzyme Q1 redox metabolism during passage through the rat pulmonary circulation and the effect of hyperoxia (2008), J. Appl. Physiol., 105, 1114-1126.
[Kleinschroth 2011] Kleinschroth, T.; Castellani, M.; Trinh, C.H.; Morgner, N.; Brutschy, B.; Ludwig, B.; Hunte, C. X-ray structure of the dimeric cytochrome bc1 complex from the soil bacterium Paracoccus denitrificans at 2.7-A resolution (2011), Biochim. Biophys. Acta, 1807, 1606-1615.
[Zhou 2012] Zhou, F.; Yin, Y.; Su, T.; Yu, L.; Yu, C.A. Oxygen dependent electron transfer in the cytochrome bc complex (2012), Biochim. Biophys. Acta, 1817, 2103-2109.
[Xia 2013] Xia, D.; Esser, L.; Tang, W.K.; Zhou, F.; Zhou, Y.; Yu, L.; Yu, C.A. Structural analysis of cytochrome bc1 complexes: implications to the mechanism of function (2013), Biochim. Biophys. Acta, 1827, 1278-1294.
[Wang 2011] Wang, F.; Li, H.; Wang, L.; Yang, W.C.; Wu, J.W.; Yang, G.F. Design, syntheses, and kinetic evaluation of 3-(phenylamino)oxazolidine-2,4-diones as potent cytochrome bc1 complex inhibitors (2011), Bioorg. Med. Chem., 19, 4608-4615.
[Bazil 2013] Bazil, J.N.; Vinnakota, K.C.; Wu, F.; Beard, D.A. Analysis of the kinetics and bistability of ubiquinol:cytochrome c oxidoreductase (2013), Biophys. J., 105, 343-355.
[Jung 2014] Jung, H.J.; Cho, M.; Kim, Y.; Han, G.; Kwon, H.J. Development of a novel class of mitochondrial ubiquinol-cytochrome c reductase binding protein (UQCRB) modulators as promising antiangiogenic leads (2014), J. Med. Chem., 57, 7990-7998 .
[Siregar 2015] Siregar, J.E.; Kurisu, G.; Kobayashi, T.; Matsuzaki, M.; Sakamoto, K.; Mi-ichi, F.; Watanabe, Y.; Hirai, M.; Matsuoka, H.; Syafruddin, D.; Marzuki, S.; Kita, K. Direct evidence for the atovaquone action on the Plasmodium cytochrome bc1 complex (2015), Parasitol. Int., 64, 295-300 .